Reaction: decanoyl-CoA (MNXM1092836) + cholesterol (MNXM726122) = decanoyl-cholesterol (MNXM507590) + CoA (MNXM727276)
Mass and charge balanced.
Compounds:
- decanoyl-CoA (MNXM1092836; chebi:61430), C31H50N7O17P3S, charge -4, SMILES CCCCCCCCCC(=O)SCCNC(=O)CCNC(=O)[C@H](O)C(C)(C)COP(=O)([O-])OP(=O)([O-])OC[C@H]1O[C@@H](N2C=NC3=C2N=CN=C3N)[C@H](O)[C@@H]1OP(=O)([O-])[O-]
- cholesterol (MNXM726122; chebi:16113), C27H46O, charge 0, SMILES CC(C)CCC[C@@H](C)[C@H]1CC[C@H]2[C@@H]3CC=C4C[C@@H](O)CC[C@]4(C)[C@H]3CC[C@]12C
- decanoyl-cholesterol (MNXM507590; slm:000500256), C37H64O2, charge 0, SMILES CCCCCCCCCC(=O)O[C@H]1CC[C@@]2(C)C(=CC[C@H]3[C@@H]4CC[C@H]([C@H](C)CCCC(C)C)[C@@]4(C)CC[C@@H]32)C1
- CoA (MNXM727276; chebi:57287), C21H32N7O16P3S, charge -4, SMILES CC(C)(COP(=O)([O-])OP(=O)([O-])OC[C@H]1O[C@@H](N2C=NC3=C2N=CN=C3N)[C@H](O)[C@@H]1OP(=O)([O-])[O-])[C@@H](O)C(=O)NCCC(=O)NCCS

The same reaction in each source database:
- MetaCyc: decanoyl-CoA + cholesterol => cholesteryl decanoate + coenzyme A

Names: sterol O-acyltransferase
EC numbers: 2.3.1.26 (sterol O-acyltransferase)
Source identifiers: MetaCyc RXN-20227
MetaNetX MNXR164666
